EC 2.7.1.175: maltokinase

Reaction catalysed:
- D-maltose + ATP = alpha-maltose 1-phosphate + ADP + H(+)
Comments:
- Formerly EC 2.7.1.n8.
Class: Transferases (EC 2.-.-.-) > Transferring phosphorus-containing groups (EC 2.7.-.-) > Phosphotransferases with an alcohol group as acceptor (EC 2.7.1.-)
Rhea reactions: D-maltose + ATP = alpha-maltose 1-phosphate + ADP + H(+) (RHEA:31915)
Pathways recorded on its proteins:
- Glycan biosynthesis; glycogen biosynthesis (20)

Swiss-Prot proteins (20 in 20 organisms):
- Actinoplanes missouriensis: mak1 (Q7WUM3)
- Mycobacterium avium (strain 104): mak (A0QN14)
- Mycobacterium bovis (strain ATCC BAA-935 / AF2122/97): mak (Q7U2S7)
- Mycobacterium bovis (strain BCG / Pasteur 1173P2): mak (A1KEU8)
- Mycobacterium bovis (strain BCG / Tokyo 172 / ATCC 35737 / TMC 1019): mak (C1AJF3)
- Mycobacterium marinum (strain ATCC BAA-535 / M): mak (B2HLP4)
- Mycobacterium sp. (strain JLS): mak (A3Q7Y6)
- Mycobacterium sp. (strain KMS): mak (A1UNJ0)
- Mycobacterium sp. (strain MCS): mak (Q1B1L0)
- Mycobacterium tuberculosis (strain ATCC 25177 / H37Ra): mak (A5TYK2)
- Mycobacterium tuberculosis (strain ATCC 25618 / H37Rv): mak (O07177)
- Mycobacterium tuberculosis (strain CDC 1551 / Oshkosh): mak (Q7DAF6)
- Mycobacterium tuberculosis (strain F11): mak (A5WII2)
- Mycobacterium tuberculosis (strain KZN 1435 / MDR): mak (C6DQZ2)
- Mycobacterium ulcerans (strain Agy99): mak (A0PWI9)
- Mycolicibacterium gilvum (strain DSM 45189 / LMG 24558 / Spyr1) (Mycobacterium gilvum): mak (E6TMM3)
- Mycolicibacterium gilvum (strain PYR-GCK) (Mycobacterium gilvum (strain PYR-GCK)): mak (A4T432)
- Mycolicibacterium paratuberculosis (strain ATCC BAA-968 / K-10) (Mycobacterium paratuberculosis): mak (Q73U39)
- Mycolicibacterium smegmatis (strain ATCC 700084 / mc(2)155) (Mycobacterium smegmatis): mak (A0R6D9)
- Mycolicibacterium vanbaalenii (strain DSM 7251 / JCM 13017 / BCRC 16820 / KCTC 9966 / NRRL B-24157 / PYR-1) (Mycobacterium vanbaalenii): mak (A1TH50)
